RHEA:41640: 3-[(3aS,4S,7aS)-7a-methyl-1,5-dioxo-octahydro-1H-inden-4-yl]propanoate--CoA ligase

Enzyme classification: EC 6.2.1.41, 3-[(3aS,4S,7aS)-7a-methyl-1,5-dioxo-octahydro-1H-inden-4-yl]propanoate--CoA ligase
Equation: 3-[(3aS,4S,7aS)-7a-methyl-1,5-dioxo-octahydro-1H-inden-4-yl]propanoate + ATP + CoA = 3-[(3aS,4S,7aS)-7a-methyl-1,5-dioxo-octahydro-1H-inden-4-yl]propanoyl-CoA + AMP + diphosphate
Participants:
- 3-[(3aS,4S,7aS)-7a-methyl-1,5-dioxo-octahydro-1H-inden-4-yl]propanoate [9,17-dioxo-1,2,3,4,10,19-hexanorandrostan-5-oate]: CHEBI:63692; formula C13H17O4, charge -1; SMILES C[C@]12CCC(=O)[C@@H](CCC(=O)[O-])[C@@H]1CCC2=O
- ATP [ATP(4−)]: CHEBI:30616; formula C10H12N5O13P3, charge -4; SMILES Nc1ncnc2c1ncn2[C@@H]1O[C@H](COP(=O)([O-])OP(=O)([O-])OP(=O)([O-])[O-])[C@@H](O)[C@H]1O
- CoA [coenzyme A(4−)]: CHEBI:57287; formula C21H32N7O16P3S, charge -4; SMILES CC(C)(COP(=O)([O-])OP(=O)([O-])OC[C@H]1O[C@@H](n2cnc3c(N)ncnc32)[C@H](O)[C@@H]1OP(=O)([O-])[O-])[C@@H](O)C(=O)NCCC(=O)NCCS
- 3-[(3aS,4S,7aS)-7a-methyl-1,5-dioxo-octahydro-1H-inden-4-yl]propanoyl-CoA [9,17-dioxo-1,2,3,4,10,19-hexanorandrostan-5-oyl-CoA(4−)]: CHEBI:78357; formula C34H48N7O19P3S, charge -4; SMILES CC(C)(COP(=O)([O-])OP(=O)([O-])OC[C@H]1O[C@@H](n2cnc3c(N)ncnc32)[C@H](O)[C@@H]1OP(=O)([O-])[O-])[C@@H](O)C(=O)NCCC(=O)NCCSC(=O)CC[C@@H]1C(=O)CC[C@]2(C)C(=O)CC[C@@H]12
- AMP [adenosine 5'-monophosphate(2−)]: CHEBI:456215; formula C10H12N5O7P, charge -2; SMILES Nc1ncnc2c1ncn2[C@@H]1O[C@H](COP(=O)([O-])[O-])[C@@H](O)[C@H]1O
- diphosphate [diphosphate(3−)]: CHEBI:33019; formula HO7P2, charge -3; SMILES O=P([O-])([O-])OP(=O)([O-])O
Reaction SMILES (left to right): [H][C@@]12CCC(=O)[C@@]1(C)CCC(=O)[C@@]2([H])CCC(=O)[O-].NC1=NC=NC2=C1N=CN2[C@@H]1O[C@H](COP(=O)([O-])OP(=O)([O-])OP(=O)([O-])[O-])[C@@H](O)[C@H]1O.CC(C)(COP(=O)([O-])OP(=O)([O-])OC[C@H]1O[C@@H](N2C=NC3=C2N=CN=C3N)[C@H](O)[C@@H]1OP(=O)([O-])[O-])[C@@H](O)C(=O)NCCC(=O)NCCS>>[H][C@@]12CCC(=O)[C@@]1(C)CCC(=O)[C@H]2CCC(=O)SCCNC(=O)CCNC(=O)[C@H](O)C(C)(C)COP(=O)([O-])OP(=O)([O-])OC[C@H]1O[C@@H](N2C=NC3=C2N=CN=C3N)[C@H](O)[C@@H]1OP(=O)([O-])[O-].NC1=NC=NC2=C1N=CN2[C@@H]1O[C@H](COP(=O)([O-])[O-])[C@@H](O)[C@H]1O.O=P([O-])([O-])OP(=O)([O-])O
Status: approved, chemically balanced.
Cross-references: MetaCyc RXN-12746; KEGG R10769
Specific form of: a carboxylate + ATP + CoA = an acyl-CoA + AMP + diphosphate (RHEA:24336)

Enzymes curated in Swiss-Prot (3 proteins, 3 organisms):
- Mycobacterium tuberculosis (strain ATCC 25618 / H37Rv): fadD3, 3-[(3aS,4S,7aS)-7a-methyl-1,5-dioxo-octahydro-1H-inden-4-yl]propanoyl:CoA ligase (P96843; physiological direction left-to-right; experimental; PMID:23146019)
- Rhodococcus jostii (strain RHA1): fadD3, 3-[(3aS,4S,7aS)-7a-methyl-1,5-dioxo-octahydro-1H-inden-4-yl]propanoyl:CoA ligase (Q0S7V5; experimental; PMID:23146019)
- Comamonas testosteroni (Pseudomonas testosteroni): fadD3, 3-[(3aS,4S,7aS)-7a-methyl-1,5-dioxo-octahydro-1H-inden-4-yl]propanoyl:CoA ligase (Q7WSH3; by similarity)

Literature: PMID:23146019
